Pathway figure: NLRP3 signaling pathway and targets of inhibitors against neuroinflammation in AD
Paper: Inflammatory signaling pathways in the treatment of Alzheimer's disease with inhibitors, natural products and metabolites (Review). Yujia Zheng, et al. Int J Mol Med. 2023 Nov;52(5). PMC10558228, F3
Possible Homo sapiens genes, matched automatically to the figure's text: TLR4, NLRP3, GSDMD

Caption: NLRP3 signaling pathway and targets of inhibitors against neuroinflammation in AD. NLRP3, NOD-like receptor thermal protein domain associated protein 3; AD, Alzheimer's disease; 1, dapansutrile; 2, JC124; 3, MCC950; 4, ginkgolide B; 5, paeoniflorin; 6, A419259; 7, TAK-242; 8, CLI-095; 9, PEG-PEI/short interfering ROCK2; 10, pterostilbene; 11, LDS; 12, sulfa-4 and sulfa-22; Aβ, amyloid β; LPS, lipopolysaccharide; TLRs, Toll-like receptors; MyD88, myeloid differentiation factor 88.
